NDT80 (SGD:S000001166)
GO-CAM causal activity model. Organism: Saccharomyces cerevisiae S288C.

Annotated activities:
- NDT80 has DNA-binding transcription factor activity [mutant phenotype: PMID 9660952]
- NDT80 acts in positive regulation of transcription by RNA polymerase II (part of sporulation; input CLB4) [mutant phenotype: PMID 9660952]
- NDT80 acts in positive regulation of transcription by RNA polymerase II (part of sporulation; input SPS1) [mutant phenotype: PMID 9660952]
- NDT80 acts in positive regulation of transcription by RNA polymerase II (part of sporulation; input CLB6) [mutant phenotype: PMID 9660952]
- NDT80 acts in positive regulation of transcription by RNA polymerase II (part of sporulation; input CLB1) [mutant phenotype: PMID 9660952]
- NDT80 acts in positive regulation of transcription by RNA polymerase II (part of sporulation; input DIT1) [mutant phenotype: PMID 9660952]
- NDT80 acts in positive regulation of transcription by RNA polymerase II (part of sporulation; input SMK1) [mutant phenotype: PMID 9660952]
- NDT80 acts in positive regulation of transcription by RNA polymerase II (part of sporulation; input CLB3) [mutant phenotype: PMID 9660952]
- NDT80 acts in positive regulation of transcription by RNA polymerase II (part of sporulation; input CLB5) [mutant phenotype: PMID 9660952]
- NDT80 acts in meiotic cell cycle [mutant phenotype: PMID 8524222]
- NDT80 acts in positive regulation of transcription by RNA polymerase II (happens during sporulation; input SPC42) [mutant phenotype: PMID 9660952]
- NDT80 has sequence-specific DNA binding [high throughput direct assay: PMID 19158363]
Other statements:
- NDT80 (located in nuclear chromosome) [direct assay: PMID 11035815]